Ligand: A0A0U5J7F3
Organism: Mus musculus

Receptors in cell-cell communication lists:
1. B1AWN9: listed by OmniPath ligrecextra; stimulation; PMID 20403353, 11911831, 21300286, 11239407, 14585074
2. Ccr9 (C-C chemokine receptor type 9): listed by OmniPath ligrecextra